One subsystem of ic_1306, a genome-scale metabolic model of Escherichia coli CFT073: 56 reactions and 43 genes.

reaction | equation | compartment | EC | gene rule | PMID
Enterobacterial common antigen (x4) core oligosaccharide lipid A transport via ABC system (periplasm to extracellular) | ATP [cytosol] + (enterobacterial common antigen)x4 core oligosaccharide lipid A [periplasm] + H2O [cytosol] → ADP [cytosol] + (enterobacterial common antigen)x4 core oligosaccharide lipid A [extracellular space] + H+ [cytosol] + Phosphate [cytosol] | several | - | C_RS18775 and C_RS18780 and C_RS18770 and C_RS25310 and C_RS25315 | -
Enterobacterial common antigen transferase (flippase, cytoplasm to periplasm) | Undecaprenyl-diphospho N-acetylglucosamine-N-acetylmannosaminuronate-N-acetamido-4,6-dideoxy-D-galactose [cytosol] → Undecaprenyl-diphospho N-acetylglucosamine-N-acetylmannosaminuronate-N-acetamido-4,6-dideoxy-D-galactose [periplasm] | several | - | C_RS22245 | -
Enterobacterial common antigen polymerase (periplasm) | 2 Undecaprenyl-diphospho N-acetylglucosamine-N-acetylmannosaminuronate-N-acetamido-4,6-dideoxy-D-galactose → (enterobacterial common antigen)x2 undecaprenyl-diphosphate + H+ + Undecaprenyl diphosphate | periplasm | - | C_RS22255 and C_RS22210 | -
Enterobacterial common antigen polymerase (periplasm) | (enterobacterial common antigen)x2 undecaprenyl-diphosphate + Undecaprenyl-diphospho N-acetylglucosamine-N-acetylmannosaminuronate-N-acetamido-4,6-dideoxy-D-galactose → (enterobacterial common antigen)x3 undecaprenyl-diphosphate + H+ + Undecaprenyl diphosphate | periplasm | - | C_RS22255 and C_RS22210 | -
Enterobacterial common antigen polymerase (periplasm) | (enterobacterial common antigen)x3 undecaprenyl-diphosphate + Undecaprenyl-diphospho N-acetylglucosamine-N-acetylmannosaminuronate-N-acetamido-4,6-dideoxy-D-galactose → (enterobacterial common antigen)x4 undecaprenyl-diphosphate + H+ + Undecaprenyl diphosphate | periplasm | - | C_RS22255 and C_RS22210 | -
Lipid A core kinase (periplasm) | Core oligosaccharide lipid A + Undecaprenyl diphosphate → Core oligosaccharide lipid A diphosphate + Undecaprenyl phosphate | periplasm | - | C_RS12855 | -
Core oligosaccharide lipid A diphosphate transport via ABC system (periplasm to extracellular) | ATP [cytosol] + Core oligosaccharide lipid A diphosphate [periplasm] + H2O [cytosol] → ADP [cytosol] + Core oligosaccharide lipid A diphosphate [extracellular space] + H+ [cytosol] + Phosphate [cytosol] | several | - | C_RS18775 and C_RS18780 and C_RS18770 and C_RS25310 and C_RS25315 | -
Undecaprenyl phosphate transport (cytoplasm to periplasm) | Undecaprenyl phosphate [periplasm] → Undecaprenyl phosphate [cytosol] | several | - | - | -
Undecaprenyl phosphate-L-Ara4FN transferase | Undecaprenyl phosphate + Uridine 5''-diphospho-{beta}-4-deoxy-4-formamido-L-arabinose → Undecaprenyl phosphate-4-amino-4-formyl-L-arabinose + UDP | cytosol | - | C_RS13270 | -
Undecaprenyl phosphate-L-Ara4FN formylase | H2O + Undecaprenyl phosphate-4-amino-4-formyl-L-arabinose → Formate + Undecaprenyl phosphate-4-amino-4-deoxy-L-arabinose | cytosol | - | C_RS13280 | -
Transport (cytoplasm to periplasm) | Undecaprenyl phosphate-4-amino-4-deoxy-L-arabinose [cytosol] → Undecaprenyl phosphate-4-amino-4-deoxy-L-arabinose [periplasm] | several | - | C_RS13290 and C_RS13295 | -
4-amino-4-deoxy-L-arabinotransferase (LPS lipid A modification, periplasmic face of membrane)) | Core oligosaccharide lipid A + Undecaprenyl phosphate-4-amino-4-deoxy-L-arabinose → 4-Amino-4-deoxy-L-arabinose modified core oligosaccharide lipid A + Undecaprenyl phosphate | periplasm | - | C_RS13285 | -
Arabinose modified core oligosaccharide lipid A transport via ABC system (periplasm to extracellular) | 4-Amino-4-deoxy-L-arabinose modified core oligosaccharide lipid A [periplasm] + ATP [cytosol] + H2O [cytosol] → 4-Amino-4-deoxy-L-arabinose modified core oligosaccharide lipid A [extracellular space] + ADP [cytosol] + H+ [cytosol] + Phosphate [cytosol] | several | - | C_RS18775 and C_RS18780 and C_RS18770 and C_RS25310 and C_RS25315 | -
Core oligosaccharide lipid A transport via ABC system (periplasm) | ATP [cytosol] + Core oligosaccharide lipid A [cytosol] + H2O [cytosol] → ADP [cytosol] + Core oligosaccharide lipid A [periplasm] + H+ [cytosol] + Phosphate [cytosol] | several | - | C_RS04965 | -
Core oligosaccharide lipid A transport via ABC system (periplasm to extracellular) | ATP [cytosol] + Core oligosaccharide lipid A [periplasm] + H2O [cytosol] → ADP [cytosol] + Core oligosaccharide lipid A [extracellular space] + H+ [cytosol] + Phosphate [cytosol] | several | - | C_RS18775 and C_RS18780 and C_RS18770 and C_RS25310 and C_RS25315 | -
Core oligosaccharide lipid A:hexadecanoate transferase (n-C16:0) (extracellular membrane) | Core oligosaccharide lipid A + H+ + Hexadecanoate (n-C16:0) → H2O + Hepta-acylated core oligosaccharide lipid A (E. coli) | extracellular space | - | pagP [C_RS03310] | -
Glucosyltransferase I (LPS core synthesis) | Inner core oligosaccharide lipid A (E coli) + UDPglucose → Glucosyl-inner core oligosaccharide lipid A + H+ + UDP | cytosol | - | C_RS21025 | -
3-deoxy -D-manno-octulosonic -acid 8-phosphate synthase | D-Arabinose 5-phosphate + H2O + Phosphoenolpyruvate → 3-Deoxy-D-manno-octulosonate 8-phosphate + Phosphate | cytosol | 2.5.1.55 | C_RS07815 | -
3-deoxy-manno-octulosonate-8-phosphatase | H2O + 3-Deoxy-D-manno-octulosonate 8-phosphate → 3-Deoxy-D-manno-2-octulosonate + Phosphate | cytosol | 3.1.3.45 | C_RS18765 | -
3-deoxy-manno-octulosonate cytidylyltransferase | CTP + 3-Deoxy-D-manno-2-octulosonate → CMP-3-deoxy-D-manno-octulosonate + Diphosphate | cytosol | 2.7.7.38 | C_RS04985 | -
3-deoxy-D-manno-octulosonic acid transferase | CMP-3-deoxy-D-manno-octulosonate + 2,3,2'3'-Tetrakis(beta-hydroxymyristoyl)-D-glucosaminyl-1,6-beta-D-glucosamine 1,4'-bisphosphate → CMP + H+ + KDO-lipid IV(A) | cytosol | 2.4.99.12 | C_RS21035 | -
3-deoxy-D-manno-octulosonic acid transferase | CMP-3-deoxy-D-manno-octulosonate + KDO-lipid IV(A) → CMP + H+ + KDO(2)-lipid IV(A) | cytosol | 2.4.99.13 | C_RS21035 | -
Endotoxin Synthesis (lauroyl transferase) | Dodecanoyl-ACP (n-C12:0ACP) + KDO(2)-lipid IV(A) → Acyl carrier protein + KDO(2)-lipid IV(A) with laurate | cytosol | 2.3.1.241 | C_RS06200 | -
UDP-N-acetylglucosamine acyltransferase | (R)-3-Hydroxytetradecanoyl-[acyl-carrier protein] + UDP-N-acetyl-D-glucosamine ⇌ Acyl carrier protein + UDP-3-O-(3-hydroxytetradecanoyl)-N-acetylglucosamine | cytosol | 2.3.1.129 | C_RS06400 and C_RS01005 | -
UDP-3-O-acetylglucosamine deacetylase | H2O + UDP-3-O-(3-hydroxytetradecanoyl)-N-acetylglucosamine → Acetate + UDP-3-O-(3-hydroxytetradecanoyl)-D-glucosamine | cytosol | 3.5.1.108 | C_RS00530 | -
UDP-3-O-(3-hydroxymyristoyl)glucosamine acyltransferase | (R)-3-Hydroxytetradecanoyl-[acyl-carrier protein] + UDP-3-O-(3-hydroxytetradecanoyl)-D-glucosamine → Acyl carrier protein + H+ + UDP-2,3-bis(3-hydroxytetradecanoyl)glucosamine | cytosol | 2.3.1.191 | C_RS00995 | -
Lipid A disaccaride synthase | 2,3-Bis(3-hydroxytetradecanoyl)-beta-D-glucosaminyl 1-phosphate + UDP-2,3-bis(3-hydroxytetradecanoyl)glucosamine → H+ + Lipid A Disaccharide + UDP | cytosol | 2.4.1.182 | C_RS01010 | -
Tetraacyldisaccharide 4'kinase | ATP + Lipid A Disaccharide → ADP + H+ + 2,3,2'3'-Tetrakis(beta-hydroxymyristoyl)-D-glucosaminyl-1,6-beta-D-glucosamine 1,4'-bisphosphate | cytosol | 2.7.1.130 | lpxK | -
UDP-sugar hydrolase | H2O + UDP-2,3-bis(3-hydroxytetradecanoyl)glucosamine → 2 H+ + 2,3-Bis(3-hydroxytetradecanoyl)-beta-D-glucosaminyl 1-phosphate + UMP | cytosol | 3.6.1.54 | C_RS02955 | -
Endotoxin Synthesis (myristoyl transferase) | KDO(2)-lipid IV(A) with laurate + Myristoyl-ACP (n-C14:0ACP) → Acyl carrier protein + KDO(2)-lipid (A) | cytosol | 2.3.1.243 | C_RS10745 | -
Lipid A transport via ABC system (periplasm) | ATP [cytosol] + H2O [cytosol] + KDO(2)-lipid (A) [cytosol] → ADP [cytosol] + H+ [cytosol] + KDO(2)-lipid (A) [periplasm] + Phosphate [cytosol] | several | - | C_RS04965 | -
Lipid A transport via ABC system (periplasm to extracellular) | ATP [cytosol] + H2O [cytosol] + KDO(2)-lipid (A) [periplasm] → ADP [cytosol] + H+ [cytosol] + KDO(2)-lipid (A) [extracellular space] + Phosphate [cytosol] | several | - | C_RS18775 and C_RS18780 and C_RS18770 and C_RS25310 and C_RS25315 | -
Lipid A:hexadecanoate transferase (n-C16:0) (extracellular membrane) | H+ + Hexadecanoate (n-C16:0) + KDO(2)-lipid (A) → H2O + Hepta-acylated KDO(2)-lipid (A) | extracellular space | - | pagP [C_RS03310] | -
Phosphoethanolamine transferase (c-C16:1) | KDO(2)-lipid (A) + Phosphatidylethanolamine (dioctadec-11-enoyl, n-C18:1) → 1,2-Diacyl-sn-glycerol (dioctadec-11-enoyl, n-C18:1) + Phosphoethanolamine KDO(2)-lipid (A) | periplasm | - | C_RS20625 | -
Phosphoethanolamine lipid A transport via ABC system (periplasm to extracellular) | ATP [cytosol] + Phosphoethanolamine KDO(2)-lipid (A) [periplasm] + H2O [cytosol] → ADP [cytosol] + Phosphoethanolamine KDO(2)-lipid (A) [extracellular space] + H+ [cytosol] + Phosphate [cytosol] | several | - | C_RS18775 and C_RS18780 and C_RS18770 and C_RS25310 and C_RS25315 | -
Phosphoethanolamine transferase (c-C16:1) | KDO(2)-lipid (A) + Phosphatidylethanolamine (dihexadec-9enoyl, n-C16:1) → 1,2-Diacyl-sn-glycerol (dihexadec-9-enoyl, n-C16:1) + Phosphoethanolamine KDO(2)-lipid (A) | periplasm | - | C_RS20625 | -
Heptosyltransferase I (LPS core synthesis) | ADP-L-glycero-D-manno-heptose + KDO(2)-lipid (A) → ADP + H+ + Heptosyl-kdo2-lipidA | cytosol | 2.4 | C_RS20985 | -
Heptosyltransferase II (LPS core synthesis) | ADP-L-glycero-D-manno-heptose + Heptosyl-kdo2-lipidA → ADP + H+ + Heptosyl-heptosyl-kdo2-lipidA | cytosol | 2 | C_RS20980 | -
LPS heptose kinase I (LPS core synthesis) | ATP + Heptosyl-heptosyl-kdo2-lipidA → ADP + H+ + Phospho-heptosyl-heptosyl-kdo2-lipidA | cytosol | - | C_RS21020 | -
Heptosyltransferase III (LPS core synthesis) | ADP-L-glycero-D-manno-heptose + Phospho-heptosyl-heptosyl-kdo2-lipidA → ADP + H+ + Heptosyl-phospho-heptosyl-heptosyl-kdo2-lipidA | cytosol | - | C_RS21030 | -
Endotoxin Synthesis (palmitoleoyl ACP) | Cis-hexadec-9-enoyl-[acyl-carrier protein] (n-C16:1) + KDO(2)-lipid IV(A) → Acyl carrier protein + KDO(2)-lipid IV(A) with palmitoleoyl | cytosol | - | C_RS13825 | -
Endotoxin Synthesis (myristoyl transferase) | KDO(2)-lipid IV(A) with palmitoleoyl + Myristoyl-ACP (n-C14:0ACP) → Acyl carrier protein + Cold adapted KDO(2)-lipid (A) | cytosol | - | C_RS10745 | -
Lipid (cold) A transport via ABC system (periplasm) | ATP [cytosol] + H2O [cytosol] + Cold adapted KDO(2)-lipid (A) [cytosol] → ADP [cytosol] + H+ [cytosol] + Cold adapted KDO(2)-lipid (A) [periplasm] + Phosphate [cytosol] | several | - | C_RS04965 | -
Cold lipid A transport via ABC system (periplasm to extracellular) | ATP [cytosol] + H2O [cytosol] + Cold adapted KDO(2)-lipid (A) [periplasm] → ADP [cytosol] + H+ [cytosol] + Cold adapted KDO(2)-lipid (A) [extracellular space] + Phosphate [cytosol] | several | - | C_RS18775 and C_RS18780 and C_RS18770 and C_RS25310 and C_RS25315 | -
KDO(2)-lipid IV A transport via ABC system (periplasm to extracellular) | ATP [cytosol] + H2O [cytosol] + KDO(2)-lipid IV(A) [periplasm] → ADP [cytosol] + H+ [cytosol] + KDO(2)-lipid IV(A) [extracellular space] + Phosphate [cytosol] | several | - | C_RS18775 and C_RS18780 and C_RS18770 and C_RS25310 and C_RS25315 | -
Rhamanosyl-N-acetylglucosamyl-undecaprenyl diphosphate O-acetyltransferase (LPS O16 antigen biosynthesis) | Acetyl-CoA + Rhamanosyl-N-acetylglucosamyl-undecaprenyl diphosphate → O-acetyl-rhamanosyl-N-acetylglucosamyl-undecaprenyl diphosphate + CoA | cytosol | - | wbbJ | -
Glucosyltransferase II (LPS O16 antigen biosynthesis) | Galactofuranosyl-glucosyl-O-acetyl-rhamanosyl-N-acetylglucosamyl-undecaprenyl diphosphate + UDPglucose → H+ + O16 antigen undecaprenyl diphosphate + UDP | cytosol | - | - | -
O16 antigen (x4) core oligosaccharide lipid A transport via ABC system (periplasm to extracellular) | ATP [cytosol] + H2O [cytosol] + (O16 antigen)x4 core oligosaccharide lipid A [periplasm] → ADP [cytosol] + H+ [cytosol] + (O16 antigen)x4 core oligosaccharide lipid A [extracellular space] + Phosphate [cytosol] | several | - | C_RS18775 and C_RS18780 and C_RS18770 and C_RS25310 and C_RS25315 | -
Sedoheptulose 7-phosphate isomerase | Sedoheptulose 7-phosphate → D-Glycero-D-manno-heptose 7-phosphate | cytosol | 5.3.1.28 | C_RS01710 | -
D-glycero-D-manno-heptose 7-phosphate kinase | ATP + D-Glycero-D-manno-heptose 7-phosphate → ADP + D-Glycero-D-manno-heptose 1,7-bisphosphate + H+ | cytosol | - | C_RS18065 | -
D-glycero-D-manno-heptose 1,7-bisphosphate phosphatase | D-Glycero-D-manno-heptose 1,7-bisphosphate + H2O → D-Glycero-D-manno-heptose 1-phosphate + Phosphate | cytosol | - | C_RS01115 | -
D-glycero-D-manno-hepose 1-phosphate adenyltransferase | ATP + D-Glycero-D-manno-heptose 1-phosphate + H+ → ADP-D-glycero-D-manno-heptose + Diphosphate | cytosol | 2.7.7.70 | C_RS18065 | -
ADP-D-glycero-D-manno-heptose epimerase | ADP-D-glycero-D-manno-heptose → ADP-L-glycero-D-manno-heptose | cytosol | 5.1.3.20 | C_RS20975 | -
UDP-glucuronate C-4'' decarboxylase | NAD+ + UDP-D-glucuronate → CO2 + NADH + UDP-4-keto-pyranose | cytosol | 1.1.1.305 | C_RS13275 | -
UDP-4''-ketopentose:UDP-4-amino-4-deoxy-L-arabinose aminotransferase | L-Glutamate + UDP-4-keto-pyranose ⇌ 2-Oxoglutarate + Uridine 5''-diphospho-{beta}-4-deoxy-4-amino-L-arabinose | cytosol | 2.6.1.87 | C_RS13265 | -
UDP-L-Ara4N formyltransferase | 10-Formyltetrahydrofolate + Uridine 5''-diphospho-{beta}-4-deoxy-4-amino-L-arabinose → H+ + 5,6,7,8-Tetrahydrofolate + Uridine 5''-diphospho-{beta}-4-deoxy-4-formamido-L-arabinose | cytosol | 2.1.2.13 | C_RS13275 | -

Subsystem: Lipopolysaccharide Biosynthesis / Recycling